PLK1 (polo like kinase 1)
Homo sapiens, PhosphoSitePlus regulatory sites

Protein type: EC 2.7.11.21; KINASE; Kinase, protein; Protein kinase, Other; Protein kinase, Ser/Thr (non-receptor)
UniProt: P53350

Modified sites with a known effect (19):
- S49 phosphorylation: EVLVDPRsRRRYVRG | function: enzymatic activity, induced | process: cell cycle regulation | PMID 18427546
- S99 phosphorylation: PHQREKMsMEISIHR | domain Pkinase | process: cell cycle regulation | note: mitotic acceleration | PMID 28351953
- S137 phosphorylation: LELCRRRsLLELHKR | domain Pkinase | function: molecular association, regulation; intracellular localization; phosphorylation; enzymatic activity, induced | process: cell cycle regulation; DNA repair, induced; cell growth, induced; apoptosis, inhibited | other binding: Other (disrupted) | PMID 12207013; 15713655; 19706541; 34197606; 37596441
- K191 dimethylation: LNEDLEVkIGDFGLA | function: enzymatic activity, inhibited | process: cell cycle regulation; cytoskeletal reorganization | note: control of PLK1 activity at kinetochores,  kinetochore-microtubule attachments, spindle microtubule dynamics during mitosis | PMID 31863092
- K209 methylation: EYDGERKkTLCGTPN | domain Pkinase | function: enzymatic activity, inhibited | process: cell cycle regulation; cell growth, inhibited | PMID 30622182
- K209 monomethylation: EYDGERKkTLCGTPN | process: cell cycle regulation; DNA repair, induced | note: required for DNA damage repair; K209 peaks at S phase and may be required for DNA replication;  K209 severely delays metaphase-to-anaphase transition | PMID 30854428
- T210 phosphorylation: YDGERKKtLCGTPNY | domain Pkinase | function: protein stabilization; molecular association, regulation; ubiquitination; intracellular localization; phosphorylation; enzymatic activity, induced | process: cell cycle regulation; carcinogenesis, induced; carcinogenesis, inhibited; cell motility, induced; transcription, altered; DNA repair, induced; autophagy, induced; cell growth, induced; chromatin organization, altered; cytoskeletal reorganization | protein binding: CHFR (disrupted); PLK1 (disrupted) | PMID 10980711; 11854496; 12207013; 15713655; 18615013; 22281053; 24349352; 24844881; 25660017; 26114094; 26206521; 26242183; 27002159; 27068477; 27721411; 30021153; 30626720; 31597699; 32060423; 33771996; 33805672; 34140642; 34197606; 34260926; 34758324; 34759346; 34775484; 36231009; 37596441
- T214 phosphorylation: RKKTLCGtPNYIAPE | domain Pkinase | function: enzymatic activity, induced | process: cell cycle regulation; cell growth, induced | note: crucial residue for Plk1 function in mitosis | PMID 26919439
- S326 phosphorylation: LTIPPRFsIAPSSLD | function: enzymatic activity, induced | process: cell cycle regulation | PMID 18695677
- S330 phosphorylation: PRFSIAPsSLDPSNR | function: molecular association, regulation | process: cell cycle regulation | protein binding: 14-3-3 zeta (induced) | PMID 22202082; 23046929
- K413 methylation: IPIFWVSkWVDYSDK | function: enzymatic activity, inhibited | process: cell cycle regulation; cell growth, inhibited | PMID 30622182
- Y425 phosphorylation: SDKYGLGyQLCDNSV | domain POLO_box | function: protein stabilization; molecular association, regulation | process: cell cycle regulation | protein binding: AurA (induced) | note: Y425 phosphorylation inhibits ubiquitination and degradation | PMID 27899378
- Y445 phosphorylation: DSTRLILyNDGDSLQ | domain POLO_box | function: molecular association, regulation; intracellular localization; enzymatic activity, inhibited; protein conformation; phosphorylation | process: cell cycle regulation; apoptosis, induced; cytoskeletal reorganization | protein binding: BORA (disrupted); BUB1 (disrupted); CEP192 (disrupted) | note: Inhibits phosphorylation, induces mitotic cell death | PMID 38360978
- K492 sumoylation: YMSEHLLkAGANITP | function: protein stabilization; molecular association, regulation; intracellular localization | process: cell cycle regulation | protein binding: CDH1 (disrupted) | note: blocking the SUMO acceptor site K492 led to numerous mitotic defects, including misaligned and/or mis-segregated chromosomes; nuclear import | PMID 29166606
- K492 ubiquitylation: YMSEHLLkAGANITP | function: molecular association, regulation; intracellular localization | process: cell cycle regulation | protein binding: BUB1B (disrupted); INCENP (disrupted) | note: regulates PLK1 dissociation from kinetochores and anaphase onset | PMID 23455478
- S526 phosphorylation: SAIILHLsNGSVQIN | function: molecular association, regulation; intracellular localization; enzymatic activity, inhibited; protein conformation; phosphorylation | process: cell cycle regulation | protein binding: SGO1 (disrupted) | note: inhibits phosphorylation at T210 | PMID 37596441
- S529 phosphorylation: ILHLSNGsVQINFFQ | function: molecular association, regulation; intracellular localization; enzymatic activity, inhibited; protein conformation; phosphorylation | process: cell cycle regulation | protein binding: SGO1 (disrupted) | note: inhibits phosphorylation at T210 | PMID 37596441
- T539 phosphorylation: INFFQDHtKLILCPL | function: molecular association, regulation; intracellular localization; enzymatic activity, inhibited; protein conformation; phosphorylation | process: cell cycle regulation | protein binding: SGO1 (disrupted) | note: inhibits phosphorylation at T210 | PMID 37596441
- S597 phosphorylation: LLSSRSAsNRLKAS_ | function: molecular association, regulation | process: cell cycle regulation | protein binding: 14-3-3 zeta (induced) | PMID 22202082; 23046929
